Target: ANKUB1
Organism: Homo sapiens
Identifier: A6NFN9
Protein name: Protein ANKUB1

Regulation collected from pathway and interaction resources:
AR (Androgen receptor) regulates transcription of ANKUB1 [HTRIdb; PMID 20610535]